MNXR170358: reaction in the MetaNetX namespace

Reaction: [LarE protein]-L-cysteine (MNXM1090800) + 5-carboxy-1-(5-O-phospho-beta-D-ribofuranosyl)pyridinium-3-carbonyl adenylate (MNXM745225) = [LarE protein]-S-[5-carboxy-1-(5-O-phosphono-beta-D-ribofuranosyl)pyridinium-3-carbonyl]-L-cysteine (MNXM1090801) + AMP (MNXM728294)
Not balanced or not checked.
Compounds:
- [LarE protein]-L-cysteine (MNXM1090800; rheaG:13982)
- 5-carboxy-1-(5-O-phospho-beta-D-ribofuranosyl)pyridinium-3-carbonyl adenylate (MNXM745225; chebi:137355), C22H23N6O17P2, charge -3, SMILES NC1=NC=NC2=C1N=CN2[C@@H]1O[C@H](COP(=O)([O-])OC(=O)C2=CC(C(=O)[O-])=C[N+]([C@@H]3O[C@H](COP(=O)([O-])[O-])[C@@H](O)[C@H]3O)=C2)[C@@H](O)[C@H]1O
- [LarE protein]-S-[5-carboxy-1-(5-O-phosphono-beta-D-ribofuranosyl)pyridinium-3-carbonyl]-L-cysteine (MNXM1090801; rheaG:13983)
- AMP (MNXM728294; chebi:456215), C10H12N5O7P, charge -2, SMILES NC1=NC=NC2=C1N=CN2[C@@H]1O[C@H](COP(=O)([O-])[O-])[C@@H](O)[C@H]1O

The same reaction in each source database:
- Rhea 54764: 5-carboxy-1-(5-O-phospho-beta-D-ribofuranosyl)pyridinium-3-carbonyl adenylate + [LarE protein]-L-cysteine = [LarE protein]-S-[5-carboxy-1-(5-O-phosphono-beta-D-ribofuranosyl)pyridinium-3-carbonyl]-L-cysteine + AMP + H(+)
